Pathway figure: Proposed renin-induced signalling pathway in the NTS to regulate systemic blood pressure in WKY rats
Paper: Renin activates PI3K-Akt-eNOS signalling through the angiotensin AT1 and Mas receptors to modulate central blood pressure control in the nucleus tractus solitarii. Wen-Han Cheng, et al. Br J Pharmacol. 2012 Aug;166(7):2024-2035. PMC3402768, Figure 6

Caption: The proposed renin-induced signalling pathway in the NTS to regulate systemic blood pressure in WKY rats. Microinjection of renin stimulates the PI3K-Akt-eNOS cascade via activating AT1 and Mas receptors, ultimately leading to elevated NO concentrations in the NTS and decreased blood pressure. ACE2, angiotensin converting enzyme 2; Agt, angiotensinogen; Ang I, angiotensin I.
